Graphical representation shows CHPV interacts with angiotensin II that leads to phosphorylation of PLCG
Chandipura Virus Induced Neuronal Apoptosis via Calcium Signaling Mediated Oxidative Stress. Abhishek K. Verma, et al. Front Microbiol. 2018;9:1489. PMC6043780, F7

Graphical representation shows CHPV interacts with angiotensin II that leads to phosphorylation of PLC-γ. This PLC-γ induces calcium stored in organelles to come out in cytoplasm that leads to ROS generation. ROS induces mitochondrial dysfunction which further elevate ROS. This leads to activation of p38 protein which helps in FasL production through some unknown mechanism. FasL then induces apoptosis through extrinsic apoptotic pathway.
